Dlgap1-Dlg4-Begain complex
Rattus norvegicus, CORUM

Functions: synaptic membrane; postsynaptic density
Purification: coimmunoprecipitation
Reference: PMID 9756850

Subunits (3):
- Dlg4 (discs large MAGUK scaffold protein 4): Disks large homolog 4
- Begain (brain-enriched guanylate kinase-associated): Brain-enriched guanylate kinase-associated protein
- Dlgap1 (DLG associated protein 1): Disks large-associated protein 1
